prokr1b (ZFIN:ZDB-GENE-081113-2)
GO-CAM causal activity model. Organism: Danio rerio.

Annotated activities:
- prokr1b acts causally upstream of or within sleep [PMID 28648499]
- prokr1b acts causally upstream of or within response to light stimulus [PMID 28648499]